Glyceollin III (cpd11191) in ModelSEED biochemistry

formula C20H18O5, charge 0, mass 338.0; SMILES C=C(C)[C@@H]1Cc2cc3c(cc2O1)OC[C@@]1(O)c2ccc(O)cc2O[C@@H]31; InChIKey MIYTVBARXCVVHZ-RYGJVYDSSA-N

Synonyms: (2S,6aS,11aS)-2-(prop-1-en-2-yl)-1,2-dihydro-6H-[1]benzofuro[3,2-c]furo[3,2-g]chromene-6a,9(11aH)-diol

KEGG C15511; MetaCyc CPD-4407; ChEBI 52086

Formed in:
- NADPH + O2 + H+ + Glyceocarpin => 2 H2O + NADP + Glyceollin III (rxn04975, EC 1.14.13.85)
- O2 + Glyceocarpin + Reduced flavin <=> 2 H2O + H+ + Glyceollin III + Flavin (rxn48040)
- O2 + Glyceocarpin + reduced [NADPH--hemoprotein reductase] <=> 2 H2O + H+ + Glyceollin III + oxidized [NADPH--hemoprotein reductase] (rxn49738)